Text mining of the figure suggests these Homo sapiens genes: CELSR1, CELSR3, CELSR2, VANGL2, VANGL1, ANKRD6, DVL1, DVL3, DVL2, WNT11

Caption: PCP-mediated signaling pathway in Drosophila and mouse. Planar cell polarity (PCP) signaling in flies and mice is organized similarly. Orthologous genes (have similar colors) are shown. Observe the heterophilic interactions between the proteins fz/Fzd and vang/Vangl, and the homophilic interactions between the fmi/Celsr pair. While the mechanism of Drosophila frizzled activation is yet unknown, at least some of the ligands in vertebrates are known. Not every paralog of vertebrates has been linked to PCP signaling. Ankrd6, also known as Diversin, is Ankyrin repeat 6 and may be orthologous to Diego
Paper: Planar Cell Polarity Signaling: Coordinated Crosstalk for Cell Orientation. Sandeep Kacker, et al. J Dev Biol. 2024 Jun;12(2). PMC11130840, F1
Pathway figure: PCP-mediated signaling pathway in Drosophila and mouse
